SNORA30 (Homo sapiens): relations recorded in Comparative Toxicogenomics Database

SNORA30 is affected by gold molecular entity [PMID 34973136]; rotenone [PMID 29955902]; versicolorin A [PMID 32106047].